Organism: Homo sapiens
Category: Metabolite Pathway / Metabolic

Compounds and other labels in the diagram:
Amino acids; Protein

Pathway: Somatropin pegol Drug Metabolism (SMP0129690)